Organism: Homo sapiens
Source: DisGeNet, disease

Members (3):
BRCA2, CHEK2, TP63

Category: Malignant Squamous Cell Neoplasm